tRNA(Asp)
KEGG compound C01638

[Reactions]
  tRNA(Asp) + L-Aspartate + ATP <=> L-Aspartyl-tRNA(Asp) + Diphosphate + AMP (R05577, EC 6.1.1.12, 6.1.1.23)
  L-Aspartyl-tRNA(Asp) + Ergosterol <=> tRNA(Asp) + Ergosteryl-3beta-O-L-aspartate (R13187, EC 2.3.2.37)

[Comment]
  Generic compound in reaction hierarchy

[Cross-references]
  PubChem: 4787
